Ganglioside GD1a(NeuGc/NeuGc)(t18:0)
====================================

SwissLipids class SLM:000758414.
Synonyms: alpha-N-glycoloylneuraminosyl-(2->3)-beta-D-galactosyl-(1->3)-N-acetyl-beta-D-galactosaminyl-(1->4)-[alpha-N-glycoloylneuraminosyl-(2->3)]-beta-D-galactosyl-(1->4)-beta-D-glucosyl-(1<->1')-ceramide(t18:0)(2-)
Parent class: alpha-N-glycoloylneuraminosyl-(2->3)-beta-D-galactosyl-(1->3)-N-acetyl-beta-D-galactosaminyl-(1->4)-[alpha-N-glycoloylneuraminosyl-(2->3)]-beta-D-galactosyl-(1->4)-beta-D-glucosyl-(11')-ceramide(2-) 
Formula: C67H113N4O42R
SMILES: [C@@]1(O[C@H]2[C@H]([C@H](O[C@H]([C@@H]2O)O[C@@H]3[C@H](O[C@@H](OC[C@@H]([C@@H]([C@@H](CCCCCCCCCCCCCC)O)O)NC(=O)*)[C@@H]([C@H]3O)O)CO)CO)O[C@H]4[C@@H]([C@H]([C@@H](O)[C@H](O4)CO)O[C@@H]5O[C@@H]([C@@H]([C@@H]([C@H]5O)O[C@]6(O[C@]([C@@H]([C@H](C6)O)NC(CO)=O)([C@@H]([C@@H](CO)O)O)[H])C([O-])=O)O)CO)NC(C)=O)(O[C@]([C@H](NC(=O)CO)[C@H](C1)O)([C@@H]([C@H](O)CO)O)[H])C([O-])=O
ChEBI: CHEBI:142195
Lipid structures in the class: 85